DNA-directed RNA polymerase II subunit RPB7
KEGG ortholog K03015
Symbol: RPB7, POLR2G

## Pathways
  RNA polymerase (map03020)
  Nucleotide excision repair (map03420)
  Huntington disease (map05016)

## Functional classification
  KEGG Orthology (KO) > Brite Hierarchies > Protein families: genetic information processing > Transcription machinery
  KEGG Orthology (KO) > Brite Hierarchies > Protein families: genetic information processing > Messenger RNA biogenesis
  KEGG Orthology (KO) > Brite Hierarchies > Protein families: genetic information processing > DNA repair and recombination proteins
  Transcription machinery > Eukaryotic type > RNA polymerase II system > RNA polymerase II > Pol II specific subunits
  Messenger RNA biogenesis > Eukaryotic type > mRNA surveillance and transport factors > mRNA cycle factors > P-body specific factors
  DNA repair and recombination proteins > Eukaryotic type > SSBR (single strand breaks repair) > NER (nucleotide excision repair) > TCR (transcription coupled repair) factors > DNA-directed RNA polymerase II complex
  RNA polymerases [br01611.html] > RNA polymerases in prokaryotes and eukaryotes

## Genes in model organisms
  Homo sapiens (human): POLR2G
  Mus musculus (house mouse): Polr2g
  Drosophila melanogaster (fruit fly): Polr2G
  Caenorhabditis elegans (nematode): rpb-7
  Saccharomyces cerevisiae (budding yeast): RPB7
  Arabidopsis thaliana (thale cress): NRPB7
  Rattus norvegicus (rat): Polr2g
  Danio rerio (zebrafish): polr2g
  Schizosaccharomyces pombe (fission yeast): rpb7
  Oryza sativa japonica (Japanese rice): 4338726

## Cross-references
  COG: COG1095

## References
  Khazak V et al. Human RNA polymerase II subunit hsRPB7 functions in yeast and influences stress survival and cell morphology. Mol Biol Cell 6:759-75 (1995) PMID:7579693
  Kershnar E et al. Immunoaffinity purification and functional characterization of human transcription factor IIH and RNA polymerase II from clonal cell lines that conditionally express epitope-tagged subunits of the multiprotein complexes. J Biol Chem 273:34444-53 (1998) PMID:9852112
